tyramine + L-ascorbate + O2 = (R)-octopamine + L-dehydroascorbate + H2O
Rhea reaction RHEA:57132

Left side:
- tyramine [tyraminium]: CHEBI:327995; formula C8H12NO, charge 1; SMILES [NH3+]CCc1ccc(O)cc1
- L-ascorbate: CHEBI:38290; formula C6H7O6, charge -1; SMILES O=C1O[C@H]([C@@H](O)CO)C([O-])=C1O
- O2 [dioxygen]: CHEBI:15379; formula O2, charge 0; SMILES O=O
Right side:
- (R)-octopamine [(2R)-4-(2-ammonio-1-hydroxyethyl)phenol]: CHEBI:141486; formula C8H12NO2, charge 1; SMILES [NH3+]C[C@H](O)c1ccc(O)cc1
- L-dehydroascorbate: CHEBI:58539; formula C6H5O6, charge -1; SMILES O=C1O[C-]([C@@H](O)CO)C(=O)C1=O
- H2O [water]: CHEBI:15377; formula H2O, charge 0; SMILES O
Reaction SMILES (left to right): [NH3+]CCC1=CC=C(O)C=C1.[H][C@]1([C@@H](O)CO)OC(=O)C(O)=C1[O-].O=O>>[NH3+]C[C@H](O)C1=CC=C(O)C=C1.O=C1O[C-]([C@@H](O)CO)C(=O)C1=O.[H]O[H]
Status: approved, chemically balanced.
Gene Ontology function: GO:0004836 tyramine-beta hydroxylase activity
Cross-references: MetaCyc RXN-14645
Comment: In nature, p-octopamine is believed to exist in only one stereoisomeric form, the R-form (PMID:24654910).

Enzymes curated in Swiss-Prot (3 proteins, 3 organisms):
- Drosophila melanogaster (Fruit fly): Tbh, Tyramine beta-hydroxylase (Q86B61; physiological direction left-to-right; experimental; PMID:16376104)
- Caenorhabditis briggsae: tbh-1, Tyramine beta-hydroxylase (Q61P40; physiological direction left-to-right; by similarity)
- Caenorhabditis elegans: tbh-1, Tyramine beta-hydroxylase (Q9XTQ6; physiological direction left-to-right; by similarity)

Literature: PMID:15848803, PMID:8656284, PMID:22891760, PMID:23320946
